BNI5 (SGD:S000005110)
Organism: Saccharomyces cerevisiae S288C
Type: Gene Ontology causal activity model

Annotated activities:
- BNI5 acts in protein localization to cell division site (input MYO1) [PMID 21173112]
- BNI5 acts in septin collar organization [PMID 41196235]
- BNI5 acts in protein localization to bud neck (primary input MYO1) [PMID 41196235]
- BNI5 acts causally upstream of or within, positive effect (+) actin filament bundle retrograde transport [PMID 41196235]
- BNI5 acts in septin ring assembly [PMID 12215547]
- BNI5 has myosin II tail binding; input MYO1 [PMID 21173112]
- BNI5 has protein-macromolecule adaptor activity [PMID 25971666]
Other statements:
- BNI5 (located in cellular bud neck septin ring) [PMID 12215547]
- BNI5 (located in cellular bud neck) [PMID 22842922]